MNXR200481: reaction in the MetaNetX namespace

Reaction: spermidine (MNXM124) + ATP (MNXM3) + glycyl-glycyl-glycine (MNXM55453) = triglycylspermidine (MNXM1560120) + H(+) (MNXM1) + ADP (MNXM40333) + phosphate (MNXM9)
Mass and charge balanced.
Compounds:
- spermidine (MNXM124; chebi:57834), C7H22N3, charge 3, SMILES [NH3+]CCCC[NH2+]CCC[NH3+]
- ATP (MNXM3; chebi:30616), C10H12N5O13P3, charge -4, SMILES NC1=NC=NC2=C1N=CN2[C@@H]1O[C@H](COP(=O)([O-])OP(=O)([O-])OP(=O)([O-])[O-])[C@@H](O)[C@H]1O
- glycyl-glycyl-glycine (MNXM55453; chebi:63961), C6H11N3O4, charge 0, SMILES NCC(=O)NCC(=O)NCC(=O)O
- triglycylspermidine (MNXM1560120; metacycM:CPD-26565), C13H31N6O3, charge 3, SMILES [NH3+]CCC[NH2+]CCCCNC(=O)CNC(=O)CNC(=O)C[NH3+]
- H(+) (MNXM1; mnx:PROTON), H, charge 1, SMILES [H+]
- ADP (MNXM40333; chebi:456216), C10H12N5O10P2, charge -3, SMILES NC1=NC=NC2=C1N=CN2[C@@H]1O[C@H](COP(=O)([O-])OP(=O)([O-])[O-])[C@@H](O)[C@H]1O
- phosphate (MNXM9; chebi:43474), HO4P, charge -2, SMILES [H]OP(=O)([O-])[O-]
EC numbers: 6.3.1

The same reaction in each source database:
- MetaCyc RXN-24020: spermidine + triglycine + ATP => triglycylspermidine + ADP + phosphate + H+
